Automatic matches of the figure's words to Homo sapiens gene names (unchecked): MTOR, CCR7, CD27

Caption: Overview of the main strategies of immunomodulation. (A) In age-related diseases, in particular in some metastatic cancers, the use of the monoclonal antibody (such as Nivolumab, a PD-1 inhibitor) alone or in combination with other antagonists (PD-L1 antibody, like Atezolizumab) shows positive results on T cell activities in older adults. These cells became able to respond to the action of their inhibitory receptors with a recovery of cytotoxic activity. (B) In old models, with Lack of activity of CD8+, it is possible to rejuvenate CD8+ T cell responses in an autophagy dependent manner, using the polyamine compound spermidine. Spermidine induces autophagy and prolongs lifespan in model organisms. Moreover, in the CD8+/CD45RA+/CCR7− T cells, a block at the level of MAPK p38 by sestrins causes age-related signaling defects. The knockout of sMAC restores T cell activity (antigen-specific proliferation and cytokine production) in older humans, and enhances responsiveness to influenza vaccination in old mice. (C) GATOR and RAG A/B GTPase make a sestrin-inhibitory complex that involves the mTOR pathway. In particular, sestrins stimulate the activation of AMPK (by an unknown mechanism), inhibiting mTORC1 signaling. In addition, mTOR inhibitors, i.e., rapamycin and everolimus, are promising treatments for several age-related pathologies, including immunosenescence, prolonging lifespan. A soft inhibition of mTOR could be beneficial for immune function in older adults, although mTOR activity inhibits autophagy, and involves a decrease in the percentage of PD-1 positive T cells. See the text for the acronyms.
Paper: Immunosenescence and Its Hallmarks: How to Oppose Aging Strategically? A Review of Potential Options for Therapeutic Intervention. Anna Aiello, et al. Front Immunol. 2019;10:2247. PMC6773825, Figure 2
Pathway figure: Main strategies of immunomodulation
